A KEGG ortholog group

## Functional classification
  KEGG Orthology (KO) > Brite Hierarchies > Protein families: signaling and cellular processes > Transporters
  Enzymes > 7. Translocases > 7.2  Catalysing the translocation of inorganic cations > 7.2.3 > 7.2.3.1  Na+-exporting diphosphatase
  Transporters > Other transporters > Primary active transporters

This ortholog is K(+)-stimulated pyrophosphate-energized sodium pump.
KEGG ortholog K15987
Symbol: hppA
EC: 7.2.3.1

## Cross-references
  TC: 3.A.10.1 3.A.10.2 3.A.10.3

## References
  Perez-Castineira JR et al. A thermostable K(+)-stimulated vacuolar-type pyrophosphatase from the hyperthermophilic bacterium Thermotoga maritima. FEBS Lett 496:6-11 (2001) doi:10.1016/S0014-5793(01)02390-0
  Malinen AM et al. Na+-pyrophosphatase: a novel primary sodium pump. Biochemistry 46:8872-8 (2007) doi:10.1021/bi700564b
